anthranilic acid
Rattus norvegicus, Comparative Toxicogenomics Database, MeSH C031385

Interactions in context:
- anthranilic acid analog inhibits the reaction [Streptozocin results in decreased expression of INS1 protein] (PMID 28625491)

Effects on cell and tissue processes:
- anthranilic acid results in increased organ growth, in Kidney (PMID 28321044)
- [Cisplatin affects regulation of metabolic process] which results in increased abundance of anthranilic acid, in Urine (PMID 31926187)
- anthranilic acid analog inhibits the reaction [Streptozocin results in decreased type B pancreatic cell proliferation], in Pancreas (PMID 28625491)
